Casini2022 - Methanothermobacter marburgensis Marburg (BioModels MODEL2211290003): Oxidative stress response
Organism: Methanothermobacter marburgensis str. Marburg
2 reactions and 2 genes.

reaction | equation | compartment | EC | gene rule | PMID
FISC: RsgA/ftnA: Ferritin iron-storage complex | 4 Iron II ion, Fe2+_c + 6 H2O + Oxygen <-> 8 Intracellular proton, H+_c + 4 Lepidocrocite, Goethite (Fe(OH)O), Iron(III) oxide-hydroxide, Iron hydroxide oxide, (Fe(OH)O)[FeO(OH)] monomer | cytosol | 1.16.3.2 | ISG34_03030 | -
THIORDXi: Hydrogen peroxide reductase (thioredoxin, Peroxiredoxin) | Hydrogen peroxide, Oxydol + Reduced thioredoxin <-> 2 H2O + Oxidized thioredoxin | cytosol | 1.11.1.24 | ISG34_03035 | -

Genes: ISG34_03030, ISG34_03035